# 4-Hydroxybenzoate + Acceptor + H2O <=> 4-Hydroxybenzaldehyde + Reduced acceptor + Oxygen
KEGG reaction R01303

## Equation
4-Hydroxybenzoate + Acceptor + H2O <=> 4-Hydroxybenzaldehyde + Reduced acceptor + Oxygen

## Compounds
* H2O (C00001, H2O)
* Oxygen (C00007, O2)
* Acceptor (C00028)
* Reduced acceptor (C00030)
* 4-Hydroxybenzoate (C00156, C7H6O3)
* 4-Hydroxybenzaldehyde (C00633, C7H6O2)

## Substrate-product pairs
* 4-Hydroxybenzoate / 4-Hydroxybenzaldehyde (RC00075)

## Enzymes
* (EC 1.14.99.-)
